TFIIIC:TFIIIA:Type I Promoter Complex (TFIIIC:TFIIIA:Type I Promoter Complex [nucleoplasm])
Signalling relations curated in SPIKE. Organism: Homo sapiens.
Generated from Reactome TFIIIC_TFIIIA_Type_I_Promoter_Complex__nucleoplasm_1

- Complex with members: TFIIIC, GTF3A